ModelSEED biochemistry: compounds

Tridiphane (cpd20390): formula C10H7Cl5O, charge 0, mass 318.0; SMILES Clc1cc(Cl)cc(C2(CC(Cl)(Cl)Cl)CO2)c1; InChIKey IBZHOAONZVJLOB-UHFFFAOYSA-N; synonyms 2-(3,5-dichlorophenyl)-2-(2,2,2-trichloroethyl)oxirane; KEGG C19130; MetaCyc CPD-20017
Etacelasil (cpd20391): formula C11H25ClO6Si, charge 0, mass 316.0; SMILES COCCO[Si](CCCl)(OCCOC)OCCOC; InChIKey SLZWEMYSYKOWCG-UHFFFAOYSA-N; synonyms Alsol; KEGG C19131
Glyphosine (cpd20392): formula C4H7NO8P2, charge -4, mass 263.0; SMILES O=C([O-])C[NH+](CP(=O)([O-])[O-])CP(=O)([O-])[O-]; InChIKey OXHDYFKENBXUEM-UHFFFAOYSA-J; KEGG C19132
Piproctanyl (cpd20393): formula C18H36N, charge 1, mass 266.0; SMILES C=CC[N+]1(CCC(C)CCCC(C)C)CCCCC1; InChIKey NTHCPJMKRGXODE-UHFFFAOYSA-N; KEGG C19133
Heptopargil (cpd20394): formula C13H19NO, charge 0, mass 205.0; SMILES C#CCO/N=C1\CC2CCC1(C)C2(C)C; InChIKey RYOCQKYEVIJALB-SDNWHVSQSA-N; KEGG C19134
Triapenthenol (cpd20395): formula C15H25N3O, charge 0, mass 263.0; SMILES CC(C)(C)C(O)/C(=C\C1CCCCC1)n1cncn1; InChIKey CNFMJLVJDNGPHR-UKTHLTGXSA-N; KEGG C19135
ANTU (cpd20396): formula C11H10N2S, charge 0, mass 202.0; SMILES NC(=S)Nc1cccc2ccccc12; InChIKey PIVQQUNOTICCSA-UHFFFAOYSA-N; synonyms alpha-Naphthylthiourea; KEGG C19136
Bisthiosemi (cpd20397): formula C3H10N6S2, charge 0, mass 194.0; SMILES NC(=S)NNCNNC(N)=S; InChIKey JKSKMVKDSOOOFA-UHFFFAOYSA-N; KEGG C19137
Crimidine (cpd20398): formula C7H10ClN3, charge 0, mass 171.0; SMILES Cc1cc(N(C)C)nc(Cl)n1; InChIKey HJIUPFPIEBPYIE-UHFFFAOYSA-N; KEGG C19138
Norbormide (cpd20399): formula C33H25N3O3, charge 0, mass 511.0; SMILES Oc1[nH]c(O)c2c1C1C=C(C(O)(c3ccccc3)c3ccccn3)C2/C1=C(/c1ccccc1)c1ccccn1; InChIKey BGMFKVSFWQIZAY-RQZHXJHFSA-N; KEGG C19139
Phosacetim (cpd20400): formula C14H13Cl2N2O2PS, charge 0, mass 374.0; SMILES CC(=N)NP(=S)(Oc1ccc(Cl)cc1)Oc1ccc(Cl)cc1; InChIKey XIBXUAZIZXDFTG-UHFFFAOYSA-N; KEGG C19140
Pindone (cpd20401): formula C14H13O3, charge -1, mass 229.0; SMILES CC(C)(C)C(=O)[C-]1C(=O)c2ccccc2C1=O; InChIKey UHKWVLKCARFEPF-UHFFFAOYSA-N; KEGG C19141
Butopyronoxyl (cpd20402): formula C12H18O4, charge 0, mass 226.0; SMILES CCCCOC(=O)C1=CC(=O)CC(C)(C)O1; InChIKey OKIJSNGRQAOIGZ-UHFFFAOYSA-N; KEGG C19142
Dibutyl succinate (cpd20403): formula C12H22O4, charge 0, mass 230.0; SMILES CCCCOC(=O)CCC(=O)OCCCC; InChIKey YUXIBTJKHLUKBD-UHFFFAOYSA-N; KEGG C19143
Trifenmorph (cpd20404): formula C23H24NO, charge 1, mass 329.0; SMILES c1ccc(C(c2ccccc2)(c2ccccc2)[NH+]2CCOCC2)cc1; InChIKey ZJMLMBICUVVJDX-UHFFFAOYSA-O; synonyms 4-Tritylmorpholine; KEGG C19144
Propyl isome (cpd20405): formula C20H26O6, charge 0, mass 362.0; SMILES CCCOC(=O)C1c2cc3c(cc2CC(C)C1C(=O)OCCC)OCO3; InChIKey UEKQGZQLUMSLNW-UHFFFAOYSA-N; synonyms 1,2,3,4-Tetrahydro-3-methyl-6,7-methylenebisoxynaphthalene-1,2-dicarboxylic acid dipropyl; KEGG C19145
Sesamex (cpd20406): formula C15H22O6, charge 0, mass 298.0; SMILES CCOCCOCCOC(C)Oc1ccc2c(c1)OCO2; InChIKey WABPPBHOPMUJHV-UHFFFAOYSA-N; KEGG C19146
Piperonyl sulfoxide (cpd20407): formula C18H28O3S, charge 0, mass 324.0; SMILES CCCCCCCCS(=O)C(C)Cc1ccc2c(c1)OCO2; InChIKey ATTZFSUZZUNHBP-UHFFFAOYSA-N; KEGG C19147
S-Seven (cpd20408): formula C14H13Cl2O2PS, charge 0, mass 346.0; SMILES CCOP(=S)(Oc1ccc(Cl)cc1Cl)c1ccccc1; InChIKey PNAAEIYEUKNTMO-UHFFFAOYSA-N; synonyms EPBP; O-Ethyl O-2,4-dichlorophenyl thionobenzenephosphonate; KEGG C19148
TCA-ethadyl (cpd20409): formula C6H4Cl6O4, charge 0, mass 350.0; SMILES O=C(OCCOC(=O)C(Cl)(Cl)Cl)C(Cl)(Cl)Cl; InChIKey SSDZRWBPFCFZGB-UHFFFAOYSA-N; KEGG C19149
Diethyldithiocarbamic acid (cpd20410): formula C5H10NS2, charge -1, mass 149.0; SMILES CCN(CC)C(=S)[S-]; InChIKey LMBWSYZSUOEYSN-UHFFFAOYSA-M; synonyms DIECA; Ditiocarb; Imuthiol; diethyl dithiocarbamate; diethylcarbamodithioic acid; diethyldithiocarbamate; diethyldithione; KEGG C19150; MetaCyc DIETHYLDITHIOCARBAMATE
(2S)-2-Phospholactate (cpd20414): formula C3H4O6P, charge -3, mass 170.0; SMILES C[C@H](OP(=O)([O-])[O-])C(=O)[O-]; InChIKey CSZRNWHGZPKNKY-REOHCLBHSA-K; synonyms (2S)-2-(phosphonatooxy)propanoate; (2S)-2-(phosphonatooxy)propionate; 2-phosphonato-L-lactate trianion; DL-phospholactate; phospholactate; phosphopyruvate; KEGG C19156; MetaCyc DL-Phospholactate, PHOSPHOPYRUVATE; ChEBI 59906; BiGG 2plac__L; reaction: GTP + H+ + (2S)-2-Phospholactate <=> PPi + lactyl-(2)-diphospho-(5')-guanosine (rxn16234)
Thorium-232 (cpd20415): formula Th, charge 0, mass 232.0; SMILES [Th]; InChIKey ZSLUVFAKFWKJRC-UHFFFAOYSA-N; KEGG C19157
Bis(chloromethyl) ether (cpd20416): formula C2H4Cl2O, charge 0, mass 114.0; SMILES ClCOCCl; InChIKey HRQGCQVOJVTVLU-UHFFFAOYSA-N; synonyms BCME; KEGG C19158
Plutonium (cpd20417): formula Pu, charge 0; SMILES [Pu]; InChIKey OYEHPCDNVJXUIW-UHFFFAOYSA-N; KEGG C19159
Chloromethyl methyl ether (cpd20418): formula C2H5ClO, charge 0, mass 80.0; SMILES COCCl; InChIKey XJUZRXYOEPSWMB-UHFFFAOYSA-N; KEGG C19160
Phosphorus-32 (cpd20420): formula P, charge 0, mass 31.0; SMILES [32P]; InChIKey OAICVXFJPJFONN-OUBTZVSYSA-N; synonyms Phosphorus, isotope of mass 32; KEGG C19162
Erionite (cpd20421): KEGG C19163
Sulfur mustard (cpd20422): formula C4H8Cl2S, charge 0, mass 158.0; SMILES ClCCSCCCl; InChIKey QKSKPIVNLNLAAV-UHFFFAOYSA-N; synonyms Iprit; Mustard gas; KEGG C19164
Benzal chloride (cpd20423): formula C7H6Cl2, charge 0, mass 160.0; SMILES ClC(Cl)c1ccccc1; InChIKey CAHQGWAXKLQREW-UHFFFAOYSA-N; KEGG C19165
Benzotrichloride (cpd20424): formula C7H5Cl3, charge 0, mass 194.0; SMILES ClC(Cl)(Cl)c1ccccc1; InChIKey XEMRAKSQROQPBR-UHFFFAOYSA-N; KEGG C19166
Benzyl chloride (cpd20425): formula C7H7Cl, charge 0, mass 126.0; SMILES ClCc1ccccc1; InChIKey KCXMKQUNVWSEMD-UHFFFAOYSA-N; KEGG C19167
Benzoyl chloride (cpd20426): formula C7H5ClO, charge 0, mass 140.0; SMILES O=C(Cl)c1ccccc1; InChIKey PASDCCFISLVPSO-UHFFFAOYSA-N; KEGG C19168
4-Chloro-ortho-toluidine (cpd20427): formula C7H8ClN, charge 0, mass 141.0; SMILES Cc1cc(Cl)ccc1N; InChIKey CXNVOWPRHWWCQR-UHFFFAOYSA-N; synonyms 2-Amino-5-chlorotoluene; 4-Chloro-o-toluidine; KEGG C19169
Chlorozotocin (cpd20428): formula C9H16ClN3O7, charge 0, mass 313.0; SMILES O=C[C@H](NC(=O)N(CCCl)N=O)[C@@H](O)[C@H](O)[C@H](O)CO; InChIKey MKQWTWSXVILIKJ-LXGUWJNJSA-N; KEGG C19170
Cobalt (cpd20429): formula Co, charge 0, mass 59.0; SMILES [Co]; InChIKey GUTLYIVDDKVIGB-UHFFFAOYSA-N; KEGG C19171
Creosotes (cpd20430): synonyms Coal tar creosote; KEGG C19172
Cyclopenta[cd]pyrene (cpd20431): formula C18H10, charge 0, mass 226.0; SMILES C1=Cc2cc3cccc4ccc5ccc1c2c5c43; InChIKey BZCXQYVNASLLQO-UHFFFAOYSA-N; KEGG C19173
Dibenzo[a,l]pyrene (cpd20432): formula C24H14, charge 0, mass 302.0; SMILES c1ccc2c(c1)cc1ccc3cccc4c5ccccc5c2c1c34; InChIKey JNTHRSHGARDABO-UHFFFAOYSA-N; synonyms 1,2,9,10-Dibenzopyrene; Dibenzo[def,p]chrysene; KEGG C19174
Dimethylcarbamoyl chloride (cpd20433): formula C3H6ClNO, charge 0, mass 107.0; SMILES CN(C)C(=O)Cl; InChIKey YIIMEMSDCNDGTB-UHFFFAOYSA-N; KEGG C19175
1,2-Dimethylhydrazine (cpd20434): formula C2H9N2, charge 1, mass 60.0; SMILES CN[NH2+]C; InChIKey DIIIISSCIXVANO-UHFFFAOYSA-O; KEGG C19176
Dimethyl sulfate (cpd20435): formula C2H6O4S, charge 0, mass 126.0; SMILES COS(=O)(=O)OC; InChIKey VAYGXNSJCAHWJZ-UHFFFAOYSA-N; KEGG C19177
N-Nitroso-N-ethylurea (cpd20436): formula C3H7N3O2, charge 0, mass 117.0; SMILES CCN(N=O)C(N)=O; InChIKey FUSGACRLAFQQRL-UHFFFAOYSA-N; KEGG C19178
Indium phosphide (cpd20437): formula InP, charge 0; KEGG C19179
2-Amino-3-methylimidazo[4,5-f]quinoline (cpd20438): formula C11H11N4, charge 1, mass 198.0; SMILES Cn1c(N)[nH+]c2c3cccnc3ccc21; InChIKey ARZWATDYIYAUTA-UHFFFAOYSA-O; synonyms IQ; KEGG C19180
Tris(2,3-dibromopropyl) phosphate (cpd20440): formula C9H15Br6O4P, charge 0, mass 698.0; SMILES O=P(OCC(Br)CBr)(OCC(Br)CBr)OCC(Br)CBr; InChIKey PQYJRMFWJJONBO-UHFFFAOYSA-N; KEGG C19182
Tungsten carbide (cpd20441): formula CW, charge 0; synonyms WC; KEGG C19183
Vinyl bromide (cpd20442): formula C2H3Br, charge 0, mass 107.0; SMILES C=CBr; InChIKey INLLPKCGLOXCIV-UHFFFAOYSA-N; KEGG C19184
Vinyl fluoride (cpd20443): formula C2H3F, charge 0, mass 46.0; SMILES C=CF; InChIKey XUCNUKMRBVNAPB-UHFFFAOYSA-N; synonyms fluoroethene; KEGG C19185; MetaCyc CPD-19022
2-Amino-9H-pyrido[2,3-b]indole (cpd20444): formula C11H10N3, charge 1, mass 183.0; SMILES Nc1ccc2c([nH]c3ccccc32)[nH+]1; InChIKey FJTNLJLPLJDTRM-UHFFFAOYSA-O; synonyms 2-Amino-alpha-carboline; A-alpha-C; KEGG C19186
para-Aminoazobenzene (cpd20445): formula C12H11N3, charge 0, mass 197.0; SMILES Nc1ccc(/N=N/c2ccccc2)cc1; InChIKey QPQKUYVSJWQSDY-CCEZHUSRSA-N; synonyms 4-Aminoazobenzene; Aniline yellow; KEGG C19187
ortho-Aminoazotoluene (cpd20446): formula C14H15N3, charge 0, mass 225.0; SMILES Cc1cc(/N=N/c2ccccc2C)ccc1N; InChIKey PFRYFZZSECNQOL-WUKNDPDISA-N; synonyms C.I. Solvent Yellow 3; KEGG C19188
2-Amino-5-(5-nitro-2-furyl)-1,3,4-thiadiazole (cpd20447): formula C6H4N4O3S, charge 0, mass 212.0; SMILES Nc1nnc(-c2ccc([N+](=O)[O-])o2)s1; InChIKey SXZZHGJWUBJKHH-UHFFFAOYSA-N; synonyms Triafur; KEGG C19189
Trehalose-6,6'-dibehenate (cpd20448): formula C56H106O13, charge 0, mass 986.0; SMILES CCCCCCCCCCCCCCCCCCCCCC(=O)OC[C@H]1O[C@H](O[C@H]2O[C@H](COC(=O)CCCCCCCCCCCCCCCCCCCCC)[C@@H](O)[C@H](O)[C@H]2O)[C@H](O)[C@@H](O)[C@@H]1O; InChIKey ZLJJDBSDZSZVTF-LXOQPCSCSA-N; KEGG C19190
ortho-Anisidine (cpd20449): formula C7H9NO, charge 0, mass 123.0; SMILES COc1ccccc1N; InChIKey VMPITZXILSNTON-UHFFFAOYSA-N; synonyms o-Anisidine; KEGG C19191
Antimony trioxide (cpd20450): formula O3Sb2, charge 0; KEGG C19192
Auramine (cpd20451): formula C17H21N3, charge 0, mass 267.0; SMILES CN(C)c1ccc(C(=N)c2ccc(N(C)C)cc2)cc1; InChIKey JPIYZTWMUGTEHX-UHFFFAOYSA-N; KEGG C19193
Azaserine (cpd20452): formula C5H8N3O4, charge 1, mass 173.0; SMILES N=[N+]=CC(=O)OC[C@H]([NH3+])C(=O)[O-]; InChIKey LMTILILZEHPNAP-VKHMYHEASA-O; synonyms L-azaserine; L-beta-(diazoacetoxy)alanine; L-serine diazoacetate; L-serine diazoacetate ester; O-(diazoacetyl)-L-serine; O-succinyl-L-homoserine; KEGG C19194; MetaCyc L-AZASERINE
Benz[j]aceanthrylene (cpd20453): formula C20H12, charge 0, mass 252.0; SMILES C1=Cc2c3ccc4ccccc4c3cc3cccc1c23; InChIKey OSKRAISUPBTHCP-UHFFFAOYSA-N; KEGG C19195
Benzo[j]fluoranthene (cpd20454): formula C20H12, charge 0, mass 252.0; SMILES c1ccc2c3c(ccc2c1)-c1cccc2cccc-3c12; InChIKey KHNYNFUTFKJLDD-UHFFFAOYSA-N; KEGG C19196
Benzo[c]phenanthrene (cpd20455): formula C18H12, charge 0, mass 228.0; SMILES c1ccc2c(c1)ccc1ccc3ccccc3c12; InChIKey TUAHORSUHVUKBD-UHFFFAOYSA-N; synonyms 3,4-Benzphenanthrene; KEGG C19197
Benzyl violet 4B (cpd20456): formula C39H40N3NaO6S2, charge 0; SMILES CCN(Cc1ccc(S(=O)(=O)[O-])cc1)c1ccc(C(=C2C=CC(=[N+](C)C)C=C2)c2ccc(N(CC)Cc3cccc(S(=O)(=O)[O-])c3)cc2)cc1.[Na+]; InChIKey CIGATVLAEMOWGZ-UHFFFAOYSA-M; synonyms Benzyl Violet; Benzyl violet; KEGG C19198
2,2-Bis(bromomethyl)propane-1,3-diol (cpd20457): formula C5H10Br2O2, charge 0, mass 262.0; SMILES OCC(CO)(CBr)CBr; InChIKey CHUGKEQJSLOLHL-UHFFFAOYSA-N; synonyms Pentaerythritol dibromide; KEGG C19199
Bitumens (cpd20458): synonyms Asphalt; KEGG C19200
beta-Butyrolactone (cpd20459): formula C4H6O2, charge 0, mass 86.0; SMILES CC1CC(=O)O1; InChIKey GSCLMSFRWBPUSK-UHFFFAOYSA-N; KEGG C19201
Carbon black (cpd20460): KEGG C19202
Poligeenan (cpd20461): formula C12H16O15R4S2, charge 0; synonyms Carrageenan, degraded; KEGG C19203
Chlorendic acid (cpd20462): formula C9H2Cl6O4, charge -2, mass 386.0; SMILES O=C([O-])C1C(C(=O)[O-])C2(Cl)C(Cl)=C(Cl)C1(Cl)C2(Cl)Cl; InChIKey DJKGDNKYTKCJKD-UHFFFAOYSA-L; synonyms 1,4,5,6,7,7-Hexachloro-5-norbornene-2,3-dicarboxylic acid; KEGG C19204
3-Chloro-4-(dichloromethyl)-5-hydroxy-2(5H)-furanone (cpd20463): formula C5H3Cl3O3, charge 0, mass 216.0; SMILES O=C1OC(O)C(C(Cl)Cl)=C1Cl; InChIKey WNTRMRXAGJOLCU-UHFFFAOYSA-N; KEGG C19205
1-Chloro-2-methylpropene (cpd20464): formula C4H7Cl, charge 0, mass 90.0; SMILES CC(C)=CCl; InChIKey KWISWUFGPUHDRY-UHFFFAOYSA-N; synonyms 1-Chloro-2-methyl-1-propene; KEGG C19206